Organism: Bos taurus
Type: enzyme
General function: Involved in G-protein coupled receptor activity

## Associated metabolites
Sucrose

Protein: Latrophilin 2 splice variant baabe (UniProt O97804, BMDBP02031)